Category: Idiopathic familial dystonia
Organism: Homo sapiens
Source: DisGeNet, disease

Members (7):
- ALDH5A1, GLRA1, GNAL, KMT2B, PRKRA, THAP1, TOR1A